Pathway figure: Reciprocal inactivation of the retinoblastoma tumor suppressor pathway in cancer
Paper: Retinoblastoma tumor suppressor pathway in breast cancer: prognosis, precision medicine, and therapeutic interventions. Agnieszka K Witkiewicz, et al. Breast Cancer Res. 2014;16(3):207-207. PMC4076637, F2
Automatic matches of the figure's words to Mus musculus gene names (unchecked): Cdk4, Cdk6, nr

Caption: Reciprocal inactivation of the retinoblastoma tumor suppressor pathway in cancer. There are three primary mechanisms through which the retinoblastoma tumor suppressor (RB) pathway is inactivated in cancers that exhibit signature features. (Top) RB loss by genetic or epigenetic mechanisms results in the loss of the RB protein that is typically accompanied by exceedingly high levels of p16ink4a and relatively low levels of cyclin D1. (Middle) Cyclin D1 or CDK4/6 overexpression amplification is associated with intact RB and the relatively low levels of p16ink4a observed in normal tissue. (Bottom) Loss of p16ink4a is associated with intact RB and conventional levels of cyclin D1, as would be observed in a proliferative tissue. CDK, cyclin-dependent kinase; P, phosphorylated.
